An enzyme

## Reaction
a protopanaxadiol-type ginsenoside with two glucosyl residues at position 3 + 2 H2O = a protopanaxadiol-type ginsenoside with no glycosidic modification at position 3 + 2 D-glucopyranose (overall reaction)
(1a) a protopanaxadiol-type ginsenoside with two glucosyl residues at position 3 + H2O = a protopanaxadiol-type ginsenoside with one glucosyl residue at position 3 + D-glucopyranose
(1b) a protopanaxadiol-type ginsenoside with one glucosyl residue at position 3 + H2O = a protopanaxadiol-type ginsenoside with no glycosidic modification at position 3 + D-glucopyranose

## Substrates
protopanaxadiol-type ginsenoside with two glucosyl residues at position 3; H2O; protopanaxadiol-type ginsenoside with one glucosyl residue at position 3

## Products
protopanaxadiol-type ginsenoside with no glycosidic modification at position 3; D-glucopyranose; protopanaxadiol-type ginsenoside with one glucosyl residue at position 3

This enzyme is ginsenosidase type III.
EC 3.2.1.191
Class: Hydrolases > Glycosylases > Glycosidases, i.e. enzymes that hydrolyse O- and S-glycosyl compounds
Systematic name: protopanaxadiol-type ginsenoside 3-beta-D-hydrolase

## Comment
Ginsenosidase type III catalyses the sequential hydrolysis of the 3-O-beta-D-(1->2)-glucopyranosyl bond followed by hydrolysis of the 3-O-beta-D-glucopyranosyl bond of protopanaxadiol ginsenosides. When acting for example on ginsenoside Rb1 the enzyme first generates ginsenoside XVII, and subsequently ginsenoside LXXV.

## Orthologs
ginsenosidase type III (bgpA, K20836)

## History
EC 3.2.1.191 created 2014

## References
Jin XF et al. Kinetics of a cloned special ginsenosidase hydrolyzing 3-O-glucoside of multi-protopanaxadiol-type ginsenosides, named ginsenosidase type III. J Microbiol Biotechnol 22:343-51 (2012) PMID:22450790
An DS et al. Identification and characterization of a novel Terrabacter ginsenosidimutans sp. nov. beta-glucosidase that transforms ginsenoside Rb1 into the rare gypenosides XVII and LXXV. Appl Environ Microbiol 76:5827-36 (2010) PMID:20622122
Hong H et al. Enzymatic Biotransformation of Ginsenoside Rb1 and Gypenoside XVII into Ginsenosides Rd and F2 by Recombinant beta-glucosidase from Flavobacterium johnsoniae. J Ginseng Res 36:418-24 (2012) PMID:23717145
